Regulon: GlcC regulon
Organism: Escherichia coli K-12 MG1655
Source: RegulonDB 14.5
Regulator type: transcription factor
Targets: 7 genes (6 activated, 1 repressed, 0 both)
Site symmetry: inverted-repeat
Sequences: binding site in capitals, flanks in lower case
GlcC (for "glycolate utilization") negatively controls the expression of genes involved in the utilization of glycolate as the sole source of carbon. It is negatively autoregulated and coordinately activated by transcription of the divergent operon glc, which is related to the transport and metabolism of glycolate. Synthesis of glc genes is induced when Escherichia coli is grown on glycolate GlcC features an N-terminal domain containing a helix-turn-helix motif and a putative C-terminal domain that includes the key residues involved in coinducer recognition and oligomerization. Although little is known about the mechanism of regulation of the GlcC transcription factor, Pellicer et al. demonstrated that it is a regulator that acts as a repressor by binding to cis-acting elements, inverted repeat sequences that are not well-conserved, that overlap the ATG sequence.
Encoded by: glcC
Also called: YghN; GlcC
Active forms: GlcC-glycolate DNA-binding transcriptional dual regulator
Effectors that activate it: glycolate

Regulated transcription units and genes:
- glcC (promoter glcCp, sigma70): glcC, DNA-binding transcriptional dual regulator GlcC
    repressor when bound to glycolate, site cagaaaaattGGTCCTACCTGTGCAcgaggtccgg at 47.0 from the transcription start; strong evidence (binding of cellular extracts; site mutation; gene expression analysis). PMID 9880556
- glcDEFGBA (promoter glcDp, sigma70): glcD, glycolate dehydrogenase, predicted FAD-linked subunit; glcE, glycolate dehydrogenase, predicted FAD-binding subunit; glcF, glycolate dehydrogenase, [Fe-S] subunit; glcG, putative heme-binding protein GlcG; glcB, malate synthase G; glcA, glycolate/lactate:H+ symporter GlcA
    activator when bound to glycolate, site ccggacctcgTGCACAGGTAGGACCaatttttctg at -176.0 from the transcription start; strong evidence (binding of cellular extracts; site mutation; gene expression analysis). PMID 9880556
